bullatacin
Mus musculus, Comparative Toxicogenomics Database, MeSH C061022

Interactions in context:
- bullatacin inhibits the reaction [MYC protein results in increased activity of ODC1 protein] (PMID 9270009)
- bullatacin inhibits the reaction [Tetradecanoylphorbol Acetate results in increased activity of ODC1 protein] (PMID 9270009)
